Organism: Pseudoalteromonas atlantica (strain T6c / ATCC BAA-1087)

Sub-pathway: O-succinyl-L-homoserine from L-homoserine
Step 1 of 1: Homoserine O-succinyltransferase, gene metAS (Patl_3021), UniProt Q15RG1, EC 2.3.1.46
  L-homoserine + succinyl-CoA = O-succinyl-L-homoserine + CoA [RHEA:22008] PMID:28581482
  Location: Cytoplasm
  Evidence for the pathway: by sequence model

Pathway: L-methionine biosynthesis via de novo pathway (amino-acid biosynthesis) in Pseudoalteromonas atlantica (strain T6c / ATCC BAA-1087).
